Alternate Carbon metabolism in Escherichia coli BL21(DE3)
Subsystem of iB21_1397, a genome-scale metabolic model of Escherichia coli BL21(DE3). It holds 1 reaction and 2 genes.

- 2,4-Dihydroxyhept-2-enedioate → Pyruvate + Succinic semialdehyde in the cytosol. 2,4-dihydroxyhept-2-ene-1,7-dioic acid aldolase (EC 4.1.2.52), encoded by ybl223 and yfaU.